Pathway: dimethylallyl diphosphate biosynthesis
Organism: Clavibacter sepedonicus (Clavibacter michiganensis subsp. sepedonicus)

Class: Isoprenoid biosynthesis

Sub-pathway: dimethylallyl diphosphate from isopentenyl diphosphate
Step 1 of 1: Isopentenyl-diphosphate Delta-isomerase, gene idi (CMS2609), UniProt B0RIB7, EC 5.3.3.2
  isopentenyl diphosphate = dimethylallyl diphosphate [RHEA:23284]
  Cofactors: Mg(2+), Mn(2+)
  Location: Cytoplasm
  Evidence for the pathway: by sequence model
